yybP-ykoY regulon
Oenococcus oeni PSU-1, RegPrecise 3

Regulator family: RF00080
Regulog: yybP-ykoY - Lactobacillaceae
Regulator type: RNA regulatory element
Size: 1 genes in 1 operons
Method: comparative genomics reconstruction; positions are relative to the first gene's start codon

Regulated operons:
Operon atcL
  Element: AACTTATTAAATGAG... at -131 (score 28.3)
  atcL (OEOE_1363): Calcium-transporting ATPase (EC 3.6.3.8)
